Possible Homo sapiens genes, matched automatically to the figure's text: RIPK1, NDUFA13, STAT3, TOPBP1, ATR

Caption: Proposed model of the roles of p53 and STAT3 following RIPK1 knockdown in liver cancer cells. A. In the absence of exogenous stimulation, RIPK1 promotes the growth of liver cancer cells through the STAT3/ATR survival pathway or NF-κB signaling (not shown). Since p53 is maintained at low levels by ubiquitination-mediated proteasomal degradation, it is not activated under unstressed conditions []. B. During RIPK1 silencing, p53 expression is increased and the STAT3/ATR-mediated DNA damage repair response is inhibited, resulting in the apoptosis of liver cancer cells with wild type p53. C. RIPK1 knockdown in liver cancer cells with mutant inactivated p53 decreases STAT3-mediated survival pathways but is moderately restored by the loss of the STAT3-repressive ability of mutant p53. Arrows indicate activating interactions and lines terminating in a circle indicate repressive interactions.
Paper: Receptor interacting protein 1 knockdown induces cell death in liver cancer by suppressing STAT3/ATR activation in a p53-dependent manner. Seung-Youn Jung, et al. Am J Cancer Res. 2022;12(6):2594-2611. PMC9251686, F7
Pathway figure: Receptor interacting protein 1 knockdown induces cell death in liver cancer by suppressing STAT3/ATR activation in a p53-dependent manner
